Organism: Homo sapiens

Complexes listed under this subunit:
1. [this subunit] x2 [PDB; PDB:6sw3]

Subunit: B4E3L4